Pathway: L-lysine biosynthesis via DAP pathway
Organism: Staphylococcus aureus (strain MRSA252)

Class: Amino-acid biosynthesis

Sub-pathway: (S)-tetrahydrodipicolinate from L-aspartate
Step 3 of 4: 4-hydroxy-tetrahydrodipicolinate synthase, gene dapA (SAR1407), UniProt Q6GH13, EC 4.3.3.7
  L-aspartate 4-semialdehyde + pyruvate = (2S,4S)-4-hydroxy-2,3,4,5-tetrahydrodipicolinate + H2O + H(+) [RHEA:34171]
  Regulation: Is insensitive to lysine-feedback inhibition. Shows ASA substrate inhibition.
  Location: Cytoplasm
  Evidence for the pathway: by sequence model
Step 4 of 4: 4-hydroxy-tetrahydrodipicolinate reductase, gene dapB (SAR1408), UniProt Q6GH12, EC 1.17.1.8
  (S)-2,3,4,5-tetrahydrodipicolinate + NAD(+) + H2O = (2S,4S)-4-hydroxy-2,3,4,5-tetrahydrodipicolinate + NADH + H(+) [RHEA:35323]
  (S)-2,3,4,5-tetrahydrodipicolinate + NADP(+) + H2O = (2S,4S)-4-hydroxy-2,3,4,5-tetrahydrodipicolinate + NADPH + H(+) [RHEA:35331]
  Location: Cytoplasm
  Function: Catalyzes the conversion of 4-hydroxy-tetrahydrodipicolinate (HTPA) to tetrahydrodipicolinate.
  Evidence for the pathway: by sequence model

Sub-pathway: LL-2,6-diaminopimelate from (S)-tetrahydrodipicolinate (acetylase route)
Step 1 of 3: 2,3,4,5-tetrahydropyridine-2,6-dicarboxylate N-acetyltransferase, gene dapH (SAR1409), UniProt Q6GH11, EC 2.3.1.89
  (S)-2,3,4,5-tetrahydrodipicolinate + acetyl-CoA + H2O = L-2-acetamido-6-oxoheptanedioate + CoA [RHEA:13085]
  Function: Catalyzes the transfer of an acetyl group from acetyl-CoA to tetrahydrodipicolinate.
  Evidence for the pathway: by sequence model

Sub-pathway: LL-2,6-diaminopimelate from (S)-tetrahydrodipicolinate (succinylase route)
Step 3 of 3: Succinyl-diaminopimelate desuccinylase, gene dapE (SAR2109), UniProt Q6GF48, EC 3.5.1.18
  N-succinyl-(2S,6S)-2,6-diaminopimelate + H2O = (2S,6S)-2,6-diaminopimelate + succinate [RHEA:22608]
  Cofactors: Zn(2+), Co(2+)
  Function: Catalyzes the hydrolysis of N-succinyl-L,L-diaminopimelic acid (NSDAP), forming succinate and LL-2,6-diaminopimelate (DAP), an intermediate involved in the bacterial biosynthesis of L-lysine, an essential component of the Gram-positive bacterial cell walls.
  Evidence for the pathway: by similarity
